Pathway figure: Biosynthetic pathway of A-102395
Paper: Secondary Metabolites of the Genus Amycolatopsis: Structures, Bioactivities and Biosynthesis. Zhiqiang Song, et al. Molecules. 2021 Apr;26(7):1884. PMC8037709, F11

Caption: The biosynthetic pathway of A-102395 [].
